Peptidoglycan biosynthesis in Rhizobium meliloti (strain 1021) (Ensifer meliloti) (Sinorhizobium meliloti)

Class: Cell wall biogenesis

Member: D-alanine--D-alanine ligase, gene ddl (R02171), UniProt Q92NM4, EC 6.3.2.4
  2 D-alanine + ATP = D-alanyl-D-alanine + ADP + phosphate + H(+) [RHEA:11224]
  Cofactors: Mg(2+), Mn(2+)
  Location: Cytoplasm
  Evidence for the pathway: by sequence model
Member: Phospho-N-acetylmuramoyl-pentapeptide-transferase, gene mraY (R02179), UniProt Q52952, EC 2.7.8.13
  UDP-N-acetyl-alpha-D-muramoyl-L-alanyl-gamma-D-glutamyl-meso-2,6-diaminopimeloyl-D-alanyl-D-alanine + di-trans,octa-cis-undecaprenyl phosphate = di-trans,octa-cis-undecaprenyl diphospho-N-acetyl-alpha-D-muramoyl-L-alanyl-D-glutamyl-meso-2,6-diaminopimeloyl-D-alanyl-D-alanine + UMP [RHEA:28386]
  Cofactors: Mg(2+)
  Location: Cell inner membrane; Multi-pass membrane protein
  Function: Catalyzes the initial step of the lipid cycle reactions in the biosynthesis of the cell wall peptidoglycan: transfers peptidoglycan precursor phospho-MurNAc-pentapeptide from UDP-MurNAc-pentapeptide onto the lipid carrier undecaprenyl phosphate, yielding undecaprenyl-pyrophosphoryl-MurNAc-pentapeptide, known as lipid I.
  Evidence for the pathway: by sequence model
Member: Biosynthetic peptidoglycan transglycosylase, gene mtgA (R03266), UniProt Q92L23, EC 2.4.99.28
  [GlcNAc-(1->4)-Mur2Ac(oyl-L-Ala-gamma-D-Glu-L-Lys-D-Ala-D-Ala)](n)-di-trans,octa-cis-undecaprenyl diphosphate + beta-D-GlcNAc-(1->4)-Mur2Ac(oyl-L-Ala-gamma-D-Glu-L-Lys-D-Ala-D-Ala)-di-trans,octa-cis-undecaprenyl diphosphate = [GlcNAc-(1->4)-Mur2Ac(oyl-L-Ala-gamma-D-Glu-L-Lys-D-Ala-D-Ala)](n+1)-di-trans,octa-cis-undecaprenyl diphosphate + di-trans,octa-cis-undecaprenyl diphosphate + H(+) [RHEA:23708]
  Location: Cell inner membrane; Single-pass membrane protein
  Function: Peptidoglycan polymerase that catalyzes glycan chain elongation from lipid-linked precursors.
  Evidence for the pathway: by sequence model
Member: UDP-N-acetylglucosamine 1-carboxyvinyltransferase, gene murA (R00609), UniProt Q92S27, EC 2.5.1.7
  phosphoenolpyruvate + UDP-N-acetyl-alpha-D-glucosamine = UDP-N-acetyl-3-O-(1-carboxyvinyl)-alpha-D-glucosamine + phosphate [RHEA:18681]
  Location: Cytoplasm
  Evidence for the pathway: by sequence model
Member: UDP-N-acetylenolpyruvoylglucosamine reductase, gene murB (R02174), UniProt Q92NM1, EC 1.3.1.98
  UDP-N-acetyl-alpha-D-muramate + NADP(+) = UDP-N-acetyl-3-O-(1-carboxyvinyl)-alpha-D-glucosamine + NADPH + H(+) [RHEA:12248]
  Cofactors: FAD
  Location: Cytoplasm
  Function: Cell wall formation.
  Evidence for the pathway: by sequence model
Member: UDP-N-acetylmuramate--L-alanine ligase, gene murC (R02175), UniProt Q92NM0, EC 6.3.2.8
  UDP-N-acetyl-alpha-D-muramate + L-alanine + ATP = UDP-N-acetyl-alpha-D-muramoyl-L-alanine + ADP + phosphate + H(+) [RHEA:23372]
  Location: Cytoplasm
  Evidence for the pathway: by sequence model
Member: UDP-N-acetylmuramoylalanine--D-glutamate ligase, gene murD (R02178), UniProt Q52953, EC 6.3.2.9
  UDP-N-acetyl-alpha-D-muramoyl-L-alanine + D-glutamate + ATP = UDP-N-acetyl-alpha-D-muramoyl-L-alanyl-D-glutamate + ADP + phosphate + H(+) [RHEA:16429]
  Location: Cytoplasm
Member: UDP-N-acetylmuramoyl-L-alanyl-D-glutamate--2,6-diaminopimelate ligase, gene murE (R02181), UniProt Q92NL6, EC 6.3.2.13
  UDP-N-acetyl-alpha-D-muramoyl-L-alanyl-D-glutamate + meso-2,6-diaminopimelate + ATP = UDP-N-acetyl-alpha-D-muramoyl-L-alanyl-gamma-D-glutamyl-meso-2,6-diaminopimelate + ADP + phosphate + H(+) [RHEA:23676]
  Cofactors: Mg(2+)
  Location: Cytoplasm
  Function: Catalyzes the addition of meso-diaminopimelic acid to the nucleotide precursor UDP-N-acetylmuramoyl-L-alanyl-D-glutamate (UMAG) in the biosynthesis of bacterial cell-wall peptidoglycan.
  Evidence for the pathway: by sequence model
Member: UDP-N-acetylglucosamine--N-acetylmuramyl-(pentapeptide) pyrophosphoryl-undecaprenol N-acetylglucosamine transferase, gene murG (R02176), UniProt Q92NL9, EC 2.4.1.227
  di-trans,octa-cis-undecaprenyl diphospho-N-acetyl-alpha-D-muramoyl-L-alanyl-D-glutamyl-meso-2,6-diaminopimeloyl-D-alanyl-D-alanine + UDP-N-acetyl-alpha-D-glucosamine = di-trans,octa-cis-undecaprenyl diphospho-[N-acetyl-alpha-D-glucosaminyl-(1->4)]-N-acetyl-alpha-D-muramoyl-L-alanyl-D-glutamyl-meso-2,6-diaminopimeloyl-D-alanyl-D-alanine + UDP + H(+) [RHEA:31227]
  Location: Cell inner membrane; Peripheral membrane protein; Cytoplasmic side
  Evidence for the pathway: by sequence model
Member: Glutamate racemase, gene murI (R01789), UniProt Q92PG8, EC 5.1.1.3
  L-glutamate = D-glutamate [RHEA:12813]
  Function: Provides the (R)-glutamate required for cell wall biosynthesis.
  Evidence for the pathway: by sequence model
Member: Probable lipid II flippase MurJ, gene murJ (R00397), UniProt P56882
  Location: Cell inner membrane; Multi-pass membrane protein
  Function: Involved in peptidoglycan biosynthesis. Transports lipid-linked peptidoglycan precursors from the inner to the outer leaflet of the cytoplasmic membrane.
  Evidence for the pathway: by sequence model
